Organism: Homo sapiens
Type: enzyme
EC: 3.2.1.18
Location: Peripheral membrane protein; Membrane
General function: Involved in exo-alpha-sialidase activity
Specific function: Plays a role in modulating the ganglioside content of the lipid bilayer at the level of membrane-bound sialyl glycoconjugates

## Pathways
Fabry disease (SMP00525); Gaucher Disease (SMP00349); Globoid Cell Leukodystrophy (SMP00348); Krabbe disease (SMP00526); Metachromatic Leukodystrophy (MLD) (SMP00347); Starch and sucrose metabolism (map00500)

## Associated metabolites
N-Glycoloylganglioside GM2; N-Glycoloylganglioside GM1; Ganglioside GM1 (18:1/12:0); Ganglioside GM1 (18:1/9Z-18:1); Ganglioside GM1 (18:1/16:0); Ganglioside GM1 (18:1/18:0); Ganglioside GM1 (18:1/20:0); Ganglioside GM1 (18:1/22:0); Ganglioside GM1 (d18:1/24:1(15Z)); Ganglioside GM1 (d18:1/26:1(17Z))); Ganglioside GM1 (d18:1/26:0); Ganglioside GM1 (d18:1/24:0); Ganglioside GM1 (d18:1/25:0); Ganglioside GM2 (d18:1/12:0); Ganglioside GM2 (d18:1/9Z-18:1); Ganglioside GM2 (d18:1/16:0); Ganglioside GM2 (d18:1/18:0); Ganglioside GM2 (d18:1/20:0); Ganglioside GM2 (d18:1/22:0); Ganglioside GM2 (d18:1/24:1(15Z)); Ganglioside GM2 (d18:1/26:1(17Z)); Ganglioside GM2 (d18:1/26:0); Ganglioside GM2 (d18:1/24:0); Ganglioside GM2 (d18:1/25:0); Ganglioside GM1 (d18:0/12:0) (PMID 12486725); Ganglioside GM1 (d18:0/14:0) (PMID 12486725); Ganglioside GM1 (d18:0/16:0) (PMID 12486725); Ganglioside GM1 (d18:0/18:0) (PMID 12486725); Ganglioside GM1 (d18:0/18:1(11Z)) (PMID 12486725); Ganglioside GM1 (d18:0/18:1(9Z)) (PMID 12486725); Ganglioside GM1 (d18:0/20:0) (PMID 12486725); Ganglioside GM1 (d18:0/22:0) (PMID 12486725); Ganglioside GM1 (d18:0/22:1(13Z)) (PMID 12486725); Ganglioside GM1 (d18:0/23:0) (PMID 12486725); Ganglioside GM1 (d18:0/24:0) (PMID 12486725); Ganglioside GM1 (d18:0/24:1(15Z)) (PMID 12486725); Ganglioside GM1 (d18:0/25:0) (PMID 12486725); Ganglioside GM1 (d18:0/26:0) (PMID 12486725); Ganglioside GM1 (d18:0/26:1(17Z)) (PMID 12486725); Ganglioside GM1 (d18:1/14:0) (PMID 12486725); Ganglioside GM1 (d18:1/18:1(11Z)) (PMID 12486725); Ganglioside GM1 (d18:1/22:1(13Z)) (PMID 12486725); Ganglioside GM1 (d18:1/23:0) (PMID 12486725); Ganglioside GM2 (d18:0/12:0) (PMID 12486725); Ganglioside GM2 (d18:0/14:0) (PMID 12486725); Ganglioside GM2 (d18:0/16:0) (PMID 12486725); Ganglioside GM2 (d18:0/18:0) (PMID 12486725); Ganglioside GM2 (d18:0/18:1(11Z)) (PMID 12486725); Ganglioside GM2 (d18:0/18:1(9Z)) (PMID 12486725); Ganglioside GM2 (d18:0/20:0) (PMID 12486725); Ganglioside GM2 (d18:0/22:0) (PMID 12486725); Ganglioside GM2 (d18:0/22:1(13Z)) (PMID 12486725); Ganglioside GM2 (d18:0/23:0) (PMID 12486725); Ganglioside GM2 (d18:0/24:0) (PMID 12486725); Ganglioside GM2 (d18:0/24:1(15Z)) (PMID 12486725); Ganglioside GM2 (d18:0/25:0) (PMID 12486725); Ganglioside GM2 (d18:0/26:0) (PMID 12486725); Ganglioside GM2 (d18:0/26:1(17Z)) (PMID 12486725); Ganglioside GM2 (d18:1/14:0) (PMID 12486725); Ganglioside GM2 (d18:1/18:1(11Z)) (PMID 12486725); Ganglioside GM2 (d18:1/22:1(13Z)) (PMID 12486725); Ganglioside GM2 (d18:1/23:0) (PMID 12486725); Ganglioside GM2; Ganglioside GM3

## References
PMID 18691976, PMID 10405317, PMID 10861246

Protein: Sialidase-3 (gene NEU3, UniProt Q9UQ49, HMDBP00319, locus 11q13.5); also called Ganglioside sialidase, Membrane sialidase, N-acetyl-alpha-neuraminidase 3